Pathway by which anti-miR-1 oligonucleotide (AMO-1)–loaded nanoparticles exert their effects on cardiomyocytes
Nanoparticle-Based Targeted Drug Delivery Methods for Heart-Specific Distribution in Cardiovascular Therapy. Toshihiko Tashima, et al. Pharmaceutics. 2025 Nov;17(11). PMC12655773, F7

Schematic representation of the pathway by which anti-miR-1 oligonucleotide (AMO-1)–loaded nanoparticles exert their effects on cardiomyocytes. The nanoparticles protect the oligonucleotides from enzymatic degradation. The exact mechanism by which nanoparticles (AT1-PEG-DGL) cross the vascular endothelium remains unclear; however, receptor-mediated transcytosis via angiotensin II type 1 (AT1) receptors (indicated by blue ellipses) or paracellular passive diffusion through disrupted tight junctions between capillary endothelial cells are considered plausible pathways. Moreover, the mechanism of endosomal escape following AT1 receptor–mediated endocytosis also remains to be elucidated. AMO-1 is indicated by a red circle, and miRNA is represented by a magenta ellipse
